The Corynebacterial Porin B (PorB) Family (TC 1.B.41)
=====================================================

Transporter Classification Database family. Class 1: Channels/Pores; subclass 1.B: β-Barrel Porins.

Corynebacterium glutamicum and Corynebacterium efficiens have two homologous porin-encoding genes designated porB and porC. PorB is 126 aas long in C. glutamicum and 157 aas long in C. efficiens. They have hydrophobic signal sequences of 27 aas. PorC is of either 142 aas or 123 aas in C. glutamicum and 151 aas in C. efficiens. PorB has been characterized in C. glutamicum (Costa-Riu et al., 2003) and forms small anion-selective channels with a diameter of about 1.4 nm. It can be blocked by citrate. In C. glutamicum, PorB and PorC are encoded within a single operon.

PorB has been purified, crystallized and analyzed by X-ray diffraction, yielding 16 independent molecular structures in four different crystal forms at resolutions up to 1.8 A. All 16 molecules have the same globular core, which consists of 70 residues forming four alpha-helices tied together by a disulfide bridge (Ziegler et al. 2008). The 16 structures vary greatly with respect to the 29 residues in the N- and C-terminal extensions. The native porin has to be oligomeric, and the reported structure is one of the subunits. An alpha-helical porin is unusual as most porins consist of beta-barrels. Since none of the four crystal packing arrangements was compatible with an oligomeric membrane channel, Ziegler et al (2008) constructed a model of such an oligomer that was consistent with all available data for native PorB. The proposed model is based on the required polar interior and nonpolar exterior of the porin, on a recurring crystal packing contact around a 2-fold axis, on the assumption of a simple C(n) symmetry (a symmetric arrangement around an n-fold axis), on the experimentally established electric conductivity and anion selectivity and on the generally observed shape of porin channels.

The transport reaction catalyzed by PorB is:

Small hydrophilic anionic solutes (out) %u21CC small hydrophilic anionic solutes (in)